Regulated entity: ceramide
Type: small molecule
Organism: Homo sapiens
Identifier: CHEBI:17761

Curated causal relations that act on it:
- CERS1 (Ceramide synthase 1) up-regulates the quantity of ceramide (small molecule) by chemical modification.
  Evidence (PMID 26887952; Homo sapiens; done): Ceramides in mammals vary greatly in their acyl-chain composition: six different ceramide synthase isozymes (CERS1-6) that exhibit distinct substrate specificity and tissue distribution account for this diversity.
- CERS2 (Ceramide synthase 2) up-regulates the quantity of ceramide (small molecule) by chemical modification.
  Evidence (PMID 26887952; Homo sapiens; done): Ceramides in mammals vary greatly in their acyl-chain composition: six different ceramide synthase isozymes (CERS1-6) that exhibit distinct substrate specificity and tissue distribution account for this diversity.
- CERS3 (Ceramide synthase 3) up-regulates the quantity of ceramide (small molecule) by chemical modification.
  Evidence (PMID 26887952; Homo sapiens; done): Ceramides in mammals vary greatly in their acyl-chain composition: six different ceramide synthase isozymes (CERS1-6) that exhibit distinct substrate specificity and tissue distribution account for this diversity.
- CERS4 (Ceramide synthase 4) up-regulates the quantity of ceramide (small molecule) by chemical modification.
  Evidence (PMID 26887952; Homo sapiens; done): Ceramides in mammals vary greatly in their acyl-chain composition: six different ceramide synthase isozymes (CERS1-6) that exhibit distinct substrate specificity and tissue distribution account for this diversity.
- CERS5 (Ceramide synthase 5) up-regulates the quantity of ceramide (small molecule) by chemical modification.
  Evidence (PMID 26887952; Homo sapiens; done): Ceramides in mammals vary greatly in their acyl-chain composition: six different ceramide synthase isozymes (CERS1-6) that exhibit distinct substrate specificity and tissue distribution account for this diversity.
- CERS6 (Ceramide synthase 6) up-regulates the quantity of ceramide (small molecule) by chemical modification.
  Evidence (PMID 26887952; Homo sapiens; done): Ceramides in mammals vary greatly in their acyl-chain composition: six different ceramide synthase isozymes (CERS1-6) that exhibit distinct substrate specificity and tissue distribution account for this diversity.
- CERT1 (Ceramide transfer protein) up-regulates the quantity of ceramide (small molecule) by relocalization.
  Evidence (PMID 18184806; Homo sapiens): In mammalian cells, ceramide is synthesized in the endoplasmic reticulum and transferred to the Golgi apparatus for conversion to sphingomyelin. Ceramide transport occurs in a nonvesicular manner and is mediated by CERT, a cytosolic 68-kDa protein with a C-terminal steroidogenic acute regulatory protein-related lipid transfer (START) domain. The CERT START domain efficiently transfers natural D-erythro-C16-ceramide, but not lipids with longer (C20) amide-acyl chains.
- CERK (Ceramide kinase) down-regulates the quantity of ceramide (small molecule) by chemical modification.
  Evidence (PMID 34202192; Homo sapiens): Another relevant enzyme is Ceramide kinase (CerK), which phosphorylates Cer to produce Ceramide 1-phosphate (C1P).